MNXR176148: acyl-[acp] reductase

Reaction: NAD(P) + a long-chain fatty aldehyde + ACP = NAD(P)H + Long-Chain-Acyl-ACPs
Not balanced or not checked.
Compounds:
- NAD(P) (MNXM137; metacycM:NAD-P-OR-NOP), C21H25N7O14P2*, charge -1, SMILES [*]O[C@@H]1[C@H](O)[C@@H](COP(=O)([O-])OP(=O)([O-])OC[C@H]2O[C@@H]([N+]3=CC=CC(C(N)=O)=C3)[C@H](O)[C@@H]2O)O[C@H]1N1C=NC2=C(N)N=CN=C21
- a long-chain fatty aldehyde (MNXM726973; metacycM:Long-Chain-Aldehydes), C13H25O*, charge 0, SMILES [*]CCCCCCCCCCCCC=O
- ACP (MNXM740696; seedM:cpd11493)
- NAD(P)H (MNXM162231; metacycM:NADH-P-OR-NOP), C21H26N7O14P2*, charge -2, SMILES [*]O[C@@H]1[C@H](O)[C@@H](COP(=O)([O-])OP(=O)([O-])OC[C@H]2O[C@@H](N3C=CCC(C(N)=O)=C3)[C@H](O)[C@@H]2O)O[C@H]1N1C=NC2=C1N=CN=C2N
- Long-Chain-Acyl-ACPs (MNXM730373; seedM:cpd27419), C27H49N3O9PS*3, charge 0, SMILES [*]CCCCCCCCCCCCC(=O)SCCNC(=O)CCNC(=O)[C@H](O)C(C)(C)COP(=O)([O-])OC[C@H]([NH2+][*])C([*])=O
EC numbers: 1.2.1.80 (long-chain acyl-[acyl-carrier-protein] reductase)

The same reaction in each source database:
- ModelSEED rxn22064 (acyl-[acp] reductase; RXN-11706.c; fatty acyl-[acyl-carrier-protein] reductase; long-chain acyl-[acp] reductase; long-chain acyl-[acyl-carrier-protein] reductase; long-chain-aldehyde:NAD(P)+ oxidoreductase (acyl-[acyl-carrier protein]-forming)): ACP + Long-Chain-Aldehydes + NAD-P-OR-NOP = H+ + Long-Chain-Acyl-ACPs + NADH-P-OR-NOP
